Organism: Bacillus licheniformis DSM 13
Source: RegPrecise 3
Regulator type: Transcription factor
Regulation mode: repressor
Size: 1 genes in 1 operons
Method: comparative genomics reconstruction; positions are relative to the first gene's start codon

Regulated operons:
Operon ohrA
  Site: TAAATTGTTCACAATATA at -39 (score 6)
  ohrA (BLi01414): Organic hydroperoxide resistance protein

Regulon: OhrR regulon
Biological process: Peroxide stress response
Effector: tert-Butyl hydroperoxide; Diamide; Cumene hydroperoxide; Hydrogen peroxide
Regulator family: MarR
Regulator locus tag: BLi01415
Regulog: OhrR - Bacillales
